Organism: Homo sapiens
Source: miRTarBase
Content: experimentally tested microRNA to target interactions; genes are those of the organism named

Repressed targets with strong evidence (4):
- TAP1 (transporter 1, ATP binding cassette subfamily B member): Luciferase reporter assay, Western blotting, Immunohistochemistry (IHC), qRT-PCR; PMID 32923135
- SOX17 (SRY-box transcription factor 17): Luciferase reporter assay; PMID 26277621
- PTEN (phosphatase and tensin homolog): Luciferase reporter assay, Western blot; PMID 27983967
- CTNNB1 (catenin beta 1): Luciferase reporter assay, Western blot; PMID 28164117

Weak evidence from HITS-CLIP, PMID 19536157 (3):
- CKS2 (CDC28 protein kinase regulatory subunit 2)
- COBLL1 (cordon-bleu WH2 repeat protein like 1)
- GRHL1 (grainyhead like transcription factor 1)

Weak evidence from HITS-CLIP, PMID 21572407 (1):
HHIP

Weak evidence from HITS-CLIP, PMID 23313552 (5):
CPS1, KLF10, SKIL, SOD2, SRXN1

Weak evidence from HITS-CLIP, PMID 23824327 (8):
- APOL6 (apolipoprotein L6)
- IGF2BP1 (insulin like growth factor 2 mRNA binding protein 1)
- PLAG1 (PLAG1 zinc finger)
- PLEKHG7 (pleckstrin homology and RhoGEF domain containing G7)
- SLC5A8 (solute carrier family 5 member 8)
- WNT16 (Wnt family member 16)
- YAE1 (YAE1 maturation factor of ABCE1)
- ZMAT4 (zinc finger matrin-type 4)

Weak evidence from PAR-CLIP, PMID 20371350 (6):
BICRA PPA1 THAP5 ZNF254 ZNF431 ZNF675

Weak evidence from PAR-CLIP, PMID 21572407 (4):
OTX1, PMEPA1, WWTR1, ZNF639

Weak evidence from PAR-CLIP, PMID 22012620 (2):
- ZNF138 (zinc finger protein 138)
- IL12RB2 (interleukin 12 receptor subunit beta 2)

Weak evidence from PAR-CLIP, PMID 22100165 (6):
- ATAD5 (ATPase family AAA domain containing 5)
- FCHO2 (FCH and mu domain containing endocytic adaptor 2)
- GRPEL2 (GrpE like 2, mitochondrial)
- OLA1 (Obg like ATPase 1)
- TMT1A (thiol methyltransferase 1A)
- ZNF99 (zinc finger protein 99)

Weak evidence from PAR-CLIP, PMID 22291592 (1):
- XBP1P1 (X-box binding protein 1 pseudogene 1)

Weak evidence from PAR-CLIP, PMID 23446348 (7):
CDCA4, CEBPG, CYP4F11, IFTAP, SUB1, ZNF117, ZNF90

Weak evidence from PAR-CLIP, PMID 23592263 (4):
- UHMK1 (U2AF homology motif kinase 1)
- RGL2 (ral guanine nucleotide dissociation stimulator like 2)
- FOXC1 (forkhead box C1)
- CS (citrate synthase)

Weak evidence from PAR-CLIP, PMID 24398324 (1):
CLIP1

Weak evidence from PAR-CLIP, PMID 26701625 (1):
- ALDOA (aldolase, fructose-bisphosphate A)

Weak evidence from PAR-CLIP, PMID 27292025 (2):
- MDM4 (MDM4 regulator of p53)
- STAR (steroidogenic acute regulatory protein)

microRNA: hsa-miR-200a-5p
